L-serine kinase (ATP)
Rhea reaction RHEA:59112

Enzyme classification: EC 2.7.1.225, L-serine kinase (ATP)
Equation: L-serine + ATP = O-phospho-L-serine + ADP + H(+)
Left side:
- L-serine [L-serine zwitterion]: CHEBI:33384; formula C3H7NO3, charge 0; SMILES [NH3+][C@@H](CO)C(=O)[O-]
- ATP [ATP(4−)]: CHEBI:30616; formula C10H12N5O13P3, charge -4; SMILES Nc1ncnc2c1ncn2[C@@H]1O[C@H](COP(=O)([O-])OP(=O)([O-])OP(=O)([O-])[O-])[C@@H](O)[C@H]1O
Right side:
- O-phospho-L-serine [O-phosphonato-L-serine(2−)]: CHEBI:57524; formula C3H6NO6P, charge -2; SMILES [NH3+][C@@H](COP(=O)([O-])[O-])C(=O)[O-]
- ADP [ADP(3−)]: CHEBI:456216; formula C10H12N5O10P2, charge -3; SMILES Nc1ncnc2c1ncn2[C@@H]1O[C@H](COP(=O)([O-])OP(=O)([O-])[O-])[C@@H](O)[C@H]1O
- H(+) [hydron]: CHEBI:15378; formula H, charge 1; SMILES [H+]
Reaction SMILES (left to right): [NH3+][C@@H](CO)C(=O)[O-].NC1=NC=NC2=C1N=CN2[C@@H]1O[C@H](COP(=O)([O-])OP(=O)([O-])OP(=O)([O-])[O-])[C@@H](O)[C@H]1O>>[NH3+][C@@H](COP(=O)([O-])[O-])C(=O)[O-].NC1=NC=NC2=C1N=CN2[C@@H]1O[C@H](COP(=O)([O-])OP(=O)([O-])[O-])[C@@H](O)[C@H]1O.[H+]
Status: approved, chemically balanced.
Cross-references: MetaCyc RXN-19819

Enzymes curated in Swiss-Prot (4 proteins, 4 organisms):
- Desulfurococcus amylolyticus (strain DSM 18924 / JCM 16383 / VKM B-2413 / 1221n) (Desulfurococcus kamchatkensis): DKAM_0858, ATP-dependent L-serine kinase (B8D503; experimental; PMID:34096778)
- Desulfurococcus mucosus (strain ATCC 35584 / DSM 2162 / JCM 9187 / O7/1): Desmu_0904, ATP-dependent L-serine kinase (E8R9N2; experimental; PMID:34096778)
- Staphylococcus aureus (strain NCTC 8325 / PS 47): sbnI, ATP-dependent L-serine kinase SbnI (Q2G1M5; physiological direction left-to-right; experimental; PMID:29483190)
- Staphylothermus marinus (strain ATCC 43588 / DSM 3639 / JCM 9404 / F1): Smar_0555, ATP-dependent L-serine kinase (A3DM02; experimental; PMID:34096778)

Literature: PMID:29483190
